Relations of Homo sapiens DENND5A in Comparative Toxicogenomics Database, through Pathway Commons
Pathway Commons computed the links between genes from records about chemicals. Many just mean that two genes share a chemical or a treatment in the cited papers.

DENND5A has its expression controlled by NOG [PMID 27188386].
DENND5A has its state changed by ABCB1 [PMID 25728017, 28903495]; ALAD [PMID 16341691, 19515364, 20510440, 28903495, 30025905, 30081045]; ALDH2 [PMID 28212632, 28903495]; AQP7 [PMID 11972053, 32406909]; AQP9 [PMID 11972053, 19341753, 32406909]; AS3MT [PMID 28537708, 32406909]; BACH1 [PMID 28903495, 36096218]; CTSL [PMID 23968587, 32406909]; GCLM [PMID 25728017, 28903495]; GSTO1 [PMID 16930657, 32406909]; GSTT1 [PMID 25728017, 28903495]; HECTD4 [PMID 28212632, 28903495]; MT2A [PMID 22005883, 28903495]; MYL2 [PMID 28212632, 28903495]; PNP [PMID 12928150, 19248796, 32406909]; SLC11A2 [PMID 25483413, 28903495]; SLC4A7 [PMID 17687451, 28903495]; SLCO1B1 [PMID 16479312, 32406909]; STIM1 [PMID 24953315, 28903495]; TRPC1 [PMID 24953315, 28903495]; VDR [PMID 19515364, 20692022, 23433214, 28903495].
DENND5A is affected by (-)-demecolcine [PMID 23649840]; 17beta-estradiol [PMID 20106945]; Aflatoxin B2 alpha [PMID 30157460]; CGP 52608 [PMID 28238834]; FR900359 [PMID 37730182]; N(alpha)-methyl-L-tryptophan [PMID 31054353]; S-(1,2-dichlorovinyl)-L-cysteine [PMID 35811015]; Silver [PMID 26014281]; Vincristine [PMID 23649840]; Vitamin E [PMID 19244175]; Zinc deficiency [PMID 18593933]; acetylsalicylic acid [PMID 11906190]; aflatoxin B1 [PMID 30157460]; all-trans-retinoic acid [PMID 33167477]; arsenite(3-) [PMID 32406909]; benzene [PMID 20359517]; benzo[a]pyrene [PMID 27901495]; benzoates [PMID 29472718]; cadmium atom [PMID 35301059]; cisplatin [PMID 27594783]; cobalt dichloride [PMID 19320972, 19376846]; copper(II) sulfate [PMID 19549813]; crocidolite asbestos [PMID 24160326]; cyclosporin A [PMID 20106945, 25562108]; dichloromethane [PMID 20359517].
DENND5A is affected by dorsomorphin [PMID 27188386]; doxorubicin [PMID 29803840]; ethylbenzene [PMID 20359517]; formaldehyde [PMID 23649840]; isotretinoin [PMID 20436886]; lead(0) [PMID 28903495]; leflunomide [PMID 28988120]; lipopolysaccharide [PMID 35811015]; o-xylene [PMID 20359517]; ozone [PMID 35430440]; sunitinib [PMID 31533062]; toluene [PMID 20359517]; trichloroethene [PMID 20359517]; valproic acid [PMID 27188386].
DENND5A is in a complex with G3BP1; RORA.